EC 5.1.3.31: D-tagatose 3-epimerase (BRENDA)
Reaction: D-psicose = D-fructose
Class: Isomerases > Racemases and epimerases > Acting on carbohydrates and derivatives
Synonyms: D-TE, DTE, ketose 3-epimerase, L-RE, L-ribulose 3-epimerase, L-TE, MJ1311, MJ1311p, PcDTE, RsDTE, RSP_3671, ycjR

Protein in Cereibacter sphaeroides: C1KKR1 [Zhang 2009]; RSP_3671 (Q3IW04) [Qi 2017]
Natural substrates and products in Cereibacter sphaeroides: D-fructose <=> D-psicose [Qi 2017]; D-tagatose <=> D-sorbose [Qi 2017]
Substrates and products in Cereibacter sphaeroides: D-fructose <=> D-psicose (specificity is highest with D-fructose and decreases for other substrates in the order: D-tagatose, D-psicose, D-ribulose, D-xylulose and D-sorbose. The equilibrium ratio between D-psicose and D-fructose is 23:77 after 24 h at 40°C) [Zhang 2009]; D-ribulose -> D-xylulose (specificity is highest with D-fructose and decreases for other substrates in the order: D-tagatose, D-psicose, D-ribulose, D-xylulose and D-sorbose) [Zhang 2009]; D-tagatose <=> D-sorbose (specificity is highest with D-fructose and decreases for other substrates in the order: D-tagatose, D-psicose, D-ribulose, D-xylulose and D-sorbose) [Zhang 2009]; no activity with D-fructose 6-phosphate and D-ribulose 5-phosphate [Zhang 2009]; D-fructose <=> D-psicose (best substrate for the recombinant wild-type enzyme) [Qi 2017]; D-psicose <=> D-fructose [Qi 2017]; D-sorbose <=> D-tagatose [Qi 2017]; D-tagatose <=> D-sorbose (best substrate for the recombinant enzyme mutant R118W) [Qi 2017]; RsDTE wild-type shows lower Michaelis-Menten constant (Km), lower turnover number (kcat), but higher catalytic efficiency (kcat/Km) values for D-fructose than for D-psicose. The kcat/Km for D-fructose is 5.5fold higher than for D-psicose, indicating that enzyme RsDTE highly catalyzes D-fructose, although it is a D-tagatose 3-epimerase [Qi 2017]
Metals and ions in Cereibacter sphaeroides: Mn2+ (required, strongly enhances activity) [Zhang 2009]; Co2+ (dependent on, activates at 0.1 mM, metalloenzyme) [Qi 2017]; Mn2+ (dependent on, activates at 0.1 mM, metalloenzyme, Mn2+ is the most effective activating divalent cation) [Qi 2017]; no effect on enzyme activity by Mg2+ at .1 mM [Qi 2017]
Inhibitors (-) in Cereibacter sphaeroides: Cu2+ [Zhang 2009]; Zn2+ [Zhang 2009, Qi 2017]; Ca2+ [Qi 2017]; Cu2+ (high inhibition at 0.1 mM) [Qi 2017]; EDTA [Qi 2017]; Fe2+ (high inhibition at 0.1 mM) [Qi 2017]; Fe3+ [Qi 2017]; Ni2+ (almost complete inhibition at 0.1 mM) [Qi 2017]
KM in Cereibacter sphaeroides: Michaelis-Menten kinetics [Qi 2017]; 0.98 mM for D-tagatose (recombinant mutant R118W, pH 8.5, 35°C) [Qi 2017]; 78 mM for D-fructose (recombinant wild-type enzyme, pH 8.5, 35°C) [Qi 2017]; 137.9 mM for D-tagatose (recombinant wild-type enzyme, pH 8.5, 35°C) [Qi 2017]; 148.1 mM for D-sorbose (recombinant mutant R118W, pH 8.5, 35°C) [Qi 2017]; 162.1 mM for D-fructose (recombinant mutant R118W, pH 8.5, 35°C) [Qi 2017]; 192.9 mM for D-psicose (recombinant mutant R118W, pH 8.5, 35°C) [Qi 2017]; 215.2 mM for D-psicose (recombinant wild-type enzyme, pH 8.5, 35°C) [Qi 2017]; 359.4 mM for D-sorbose (recombinant wild-type enzyme, pH 8.5, 35°C) [Qi 2017]
kcat in Cereibacter sphaeroides: 8.3 s-1 for D-sorbose (recombinant wild-type enzyme, pH 8.5, 35°C) [Qi 2017]; 15.36 s-1 for D-sorbose (recombinant mutant R118W, pH 8.5, 35°C) [Qi 2017]; 20.47 s-1 for D-psicose (recombinant wild-type enzyme, pH 8.5, 35°C) [Qi 2017]; 26.04 s-1 for D-psicose (recombinant mutant R118W, pH 8.5, 35°C) [Qi 2017]; 41.05 s-1 for D-fructose (recombinant mutant R118W, pH 8.5, 35°C) [Qi 2017]; 42.6 s-1 for D-fructose (recombinant wild-type enzyme, pH 8.5, 35°C) [Qi 2017]; 48.31 s-1 for D-tagatose (recombinant wild-type enzyme, pH 8.5, 35°C) [Qi 2017]; 51.25 s-1 for D-tagatose (recombinant mutant R118W, pH 8.5, 35°C) [Qi 2017]
kcat/KM in Cereibacter sphaeroides: 0.02 mM-1 s-1 for D-sorbose (recombinant wild-type enzyme, pH 8.5, 35°C) [Qi 2017]; 0.1 mM-1 s-1 for D-sorbose (recombinant mutant R118W, pH 8.5, 35°C) [Qi 2017]; 0.1 mM-1 s-1 for D-psicose (recombinant wild-type enzyme, pH 8.5, 35°C) [Qi 2017]; 0.14 mM-1 s-1 for D-psicose (recombinant mutant R118W, pH 8.5, 35°C) [Qi 2017]; 0.25 mM-1 s-1 for D-fructose (recombinant mutant R118W, pH 8.5, 35°C) [Qi 2017]; 0.35 mM-1 s-1 for D-tagatose (recombinant wild-type enzyme, pH 8.5, 35°C) [Qi 2017]; 0.52 mM-1 s-1 for D-tagatose (recombinant mutant R118W, pH 8.5, 35°C) [Qi 2017]; 0.55 mM-1 s-1 for D-fructose (recombinant wild-type enzyme, pH 8.5, 35°C) [Qi 2017]
Function in Cereibacter sphaeroides: evolution (the enzyme belongs to the D-tagatose 3-epimerase (D-TE) family) [Qi 2017]; the O1 of substrate D-fructose forms hydrogen bonds with His192 and Glu162 to help the correct metal coordination of the substrate. The O2 forms hydrogen bonds with His192 and Arg221. Glu156 forms hydrogen bonds with O3, and Glu250 directs its OE2 atom to a hydrogen atom attached to C3. Because D-fructose has the same configurations of C1, C2 and C3 as D-tagatose, the interactions between D-fructose at the 1-, 2- and 3-positions and the enzyme are very similar to those in other DTE/DPE family enzymes. Residue R118 forms a hydrogen bond with O4 of D-fructose and may regulate the substrate specificity. The strengthened hydrophobic interaction may attribute to the recognition of D-tagatose, D-psicose, and D-sorbose. Enzyme homology modeling and structure comparisons, overview [Qi 2017]; physiological function (the purified D-tagatose 3-epimerase from Rhodobacter sphaeroides catalyzes the epimerization of D-fructose to D-psicose at the C3 position) [Qi 2017]
Variants in Cereibacter sphaeroides: R118W (site-directed mutagenesis, the unique hydrogen bond between Arg118 and O4 of D-fructose is broken when Arg118 is mutated to Trp, the mutation improves the substrate recognition and activity of the enzyme. The mutant enzyme RsDTE_R118W shows decreased catalytic activity compared to the wild-type enzyme toward D-fructose, the kcat/Km for D-tagatose is about twofold higher than for D-psicose. Mutant R118W shows 1.5fold higher catalytic efficiency toward D-tagatose than the wild-type) [Qi 2017]
Subunits in Cereibacter sphaeroides: dimer (2 * 32000, SDS-PAGE) [Zhang 2009]
Molecular weight in Cereibacter sphaeroides: 32000 Da (2 * 32000, SDS-PAGE) [Zhang 2009]; 64000 Da (gel filtration) [Zhang 2009]
pH optimum in Cereibacter sphaeroides: 9 [Zhang 2009]; 8.5 [Qi 2017]
pH range in Cereibacter sphaeroides: 8-10 (pH 8.0: about 75% of maximal activity, pH 10.0: about 70% of maximal activity) [Zhang 2009]; 5.5-11 (activity range) [Qi 2017]
Temperature optimum in Cereibacter sphaeroides: 40 °C [Zhang 2009]; 35 °C [Qi 2017]
Temperature range in Cereibacter sphaeroides: 30-50 °C (30°C: about 70% of maximal activity, 50°C: about 70% of maximal activity) [Zhang 2009]; 20-70 °C (half-maximal activity at 20°C, near inactivation at 70°C) [Qi 2017]
pH stability in Cereibacter sphaeroides: 6 (4°C, 1 h, 65% loss of activity) [Zhang 2009]; 7 (4°C, 1 h, 25% loss of activity) [Zhang 2009]; 8-10 (4°C, 1 h, stable) [Zhang 2009]; 11 (4°C, 1 h, 30% loss of activity) [Zhang 2009]
Thermal stability in Cereibacter sphaeroides: 40 °C (4 h, less than 10% loss of activity) [Zhang 2009]; 45 °C (4 h, about 65% loss of activity) [Zhang 2009]; 50 °C (1 h, about 50% loss of activity) [Zhang 2009]; 55 °C (30 min, about 80% loss of activity) [Zhang 2009]
Cloning in Cereibacter sphaeroides: expressed in Escherichia coli [Zhang 2009]; gene RSP_3671, sequence comparisons and phylogenetic tree, recombinant expression in Escherichia coli strain BL21(DE3) [Qi 2017]
Names used in Cereibacter sphaeroides: RsDTE [Qi 2017]; RSP_3671 [Qi 2017]

Protein in Pseudomonas cichorii: studied in [Yoshida 2007a]; O50580 [Uechi 2013b, Yoshida 2007b, Yoshida 2016]
Reaction and mechanism in Pseudomonas cichorii: D-psicose = D-fructose ((2)) [Yoshida 2007a]; D-tagatose = D-sorbose ((1)) [Yoshida 2007a]
Natural substrates and products in Pseudomonas cichorii: D-fructose <=> D-psicose [Yoshida 2016]; D-tagatose <=> D-sorbose [Yoshida 2016]
Substrates and products in Pseudomonas cichorii: D-fructose <=> D-psicose [Yoshida 2007a, Uechi 2013b, Yoshida 2007b]; D-tagatose <=> D-sorbose [Yoshida 2007a, Uechi 2013b, Yoshida 2007b]; L-ribulose <=> L-xylulose [Uechi 2013b]; 1-deoxy 3-keto D-galactitol <=> 1-deoxy 3-keto D-allitol (7% activity compared to the activity with D-tagatose) [Yoshida 2016]; 1-deoxy D-tagatose <=> 1-deoxy D-sorbose (0.12% activity compared to the activity with D-tagatose) [Yoshida 2016]; 1-deoxy L-tagatose <=> 1-deoxy L-sorbose (0.14% activity compared to the activity with D-tagatose) [Yoshida 2016]; 6-deoxy L-psicose <=> 6-deoxy L-fructose (15.7% activity compared to the activity with D-tagatose) [Yoshida 2016]; D-tagatose 3-epimerase (PcDTE) has a broad substrate specificity, it efficiently catalyzes the epimerization of not only D-tagatose to D-sorbose but also D-fructose to D-psicose (D-allulose) and also recognizes the deoxy sugars as substrates. Substrate recognition by the enzyme at the 1-, 2-, and 3-positions is responsible for enzymatic activity and substrate-enzyme interactions at the 4-, 5-, and 6-positions are not essential for the catalytic reaction of the enzyme leading to the broad substrate specificity of PcDTE. 1-Deoxy sugars may bind to the catalytic site in the inhibitor-binding mode. Ligand-binding structure at the catalytic site, overview. Binding structures of 6-deoxy L-psicose, 1-deoxy-3-oxo-D-galactitol, 1-deoxy-D-tagatose, 1-deoxy L-tagatose, L-erythrulose, D-talitol, and glycerol [Yoshida 2016]
Metals and ions in Pseudomonas cichorii: Mn2+ (in the active site Mn2+ is coordinated by Glu152, Asp185, His211, and Glu246 at the end of the beta-barrel.O2 and O3 of D-tagatose and/or D-fructose coordinate Mn2+) [Yoshida 2007b]; Co2+ (activates, best metal ion) [Yoshida 2016]; Mn2+ (activates) [Yoshida 2016]; metal enzyme, divalent cations are required for activity [Yoshida 2016]
kcat/KM in Pseudomonas cichorii: 0.000093 mM-1 s-1 for L-ribulose (pH 7.5, 60°C) [Uechi 2013b]; 0.00017 mM-1 s-1 for D-psicose (pH 7.5, 60°C) [Uechi 2013b]; 0.00018 mM-1 s-1 for D-tagatose (pH 7.5, 60°C) [Uechi 2013b]
Specific activity in Pseudomonas cichorii: 0.127 µmol/min/mg (recombinant enzyme mutant C66S, substrate 1-deoxy D-sorbose, pH 9.0, 60°C) [Yoshida 2016]; 0.15 µmol/min/mg (recombinant enzyme mutant C66S, substrate 1-deoxy L-sorbose, pH 9.0, 60°C) [Yoshida 2016]; 7.6 µmol/min/mg (recombinant enzyme mutant C66S, substrate 1-deoxy 3-keto D-allitol, pH 9.0, 60°C) [Yoshida 2016]; 16.9 µmol/min/mg (recombinant enzyme mutant C66S, substrate 6-deoxy L-fructose, pH 9.0, 60°C) [Yoshida 2016]; 108 µmol/min/mg (recombinant enzyme mutant C66S, substrate D-tagatose, pH 9.0, 60°C) [Yoshida 2016]
Function in Pseudomonas cichorii: evolution (the enzyme belongs to the D-tagatose 3-epimerase (D-TE) family) [Yoshida 2016]; the hydrophobic groove that acts as an accessible surface for substrate binding is formed through the dimerization of PcDTE. The sugar-ring opening of a substrate may occur in the hydrophobic groove and also that the narrow channel of the passageway to the catalytic site allows a substrate in the linear form to pass through. Ligand-binding structure at the catalytic site, overview [Yoshida 2016]; physiological function (D-tagatose 3-epimerase (DTE) catalyzes epimerization between D-tagatose and D-sorbose. DTE from Pseudomonas cichorii (PcDTE) has a broad substrate specificity and efficiently catalyzes the epimerization of not only D-tagatose to D-sorbose but also D-fructose to D-psicose (D-allulose)) [Yoshida 2016]
Variants in Pseudomonas cichorii: C66S (site-directed mutagenesis, the enzyme mutant recognizes deoxy sugars as substrates. In PcDTE_C66S/deoxy sugar complex structures, bound ligand molecules in both the linear and ring forms are detected in the hydrophobic groove, while bound ligand molecules in the catalytic site are in the linear form) [Yoshida 2016]
Subunits in Pseudomonas cichorii: homodimer [Yoshida 2007a]; dimer [Yoshida 2007b]
pH optimum in Pseudomonas cichorii: 7.5 (assay at) [Uechi 2013b]; 9 (assay at) [Yoshida 2016]
Temperature optimum in Pseudomonas cichorii: 30 °C (assay at) [Yoshida 2007a]; 60 °C (assay at) [Uechi 2013b, Yoshida 2016]
Crystal structure in Pseudomonas cichorii: crystals are obtained by the sitting-drop method at room temperature. The crystal belongs to the monoclinic space group P2(1), with unit-cell parameters a = 76.80, b = 94.92, c = 91.73 A , beta = 102.82° [Yoshida 2007a]; crystal structures of the enzyme alone and in complexes with D-tagatose and D-fructose are determined at resolutions of 1.79, 2.28, and 2.06 A, respectively [Yoshida 2007b]; recombinant enzyme mutant PcDTE_C66S in complexes with four deoxy rare sugars, 6-deoxy L-psicose, 1-deoxy 3-keto D-galactitol, 1-deoxy D-tagatose, and 1-deoxy L-tagatose, and with L-erythrulose (a sugar without groups at the 5- and 6-positions), hanging drop vapor diffusion method, mixing of 0.002 ml of 6-7 mg/ml protein in 5 mM Tris-HCl, pH 8.0, with 0.002 ml of reservoir solution containing 6.0-11.0 % w/v PEG 4000 and 100 mM CH3COONa, pH 4.6, and equilibration against 0.45 ml of reservoir solution, microgravity, X-ray diffraction structure determination and analysis at 1.59-2.3 A resolution, molecular replacement using crystal structure, PDB ID 1QUL, as a search model [Yoshida 2016]
Cloning in Pseudomonas cichorii: expression in Escherichia coli [Yoshida 2007a]; gene dte, recombinant expression of C-terminally His-tagged wild-type and mutant enzymes in Escherichia coli strain JM109 [Yoshida 2016]
Purification in Pseudomonas cichorii: recombinant C-terminally His-tagged wild-type and mutant enzymes from Escherichia coli strain JM109 by nickel affinity chromatography and ultrafiltration [Yoshida 2016]
Application in Pseudomonas cichorii: synthesis (enzyme PcDTE is used industrially to produce D-psicose from the more abundant sugar D-fructose) [Yoshida 2016]
Names used in Pseudomonas cichorii: D-TE [Yoshida 2007a]; ketose 3-epimerase [Uechi 2013b]; L-TE [Uechi 2013b]; DTE [Yoshida 2016]; PcDTE [Yoshida 2016]

Protein in Mesorhizobium loti: N0DP12 [Uechi 2013a, Uechi 2013b]
Substrates and products in Mesorhizobium loti: high specificity for ketopentoses [Uechi 2013a]; D-fructose <=> D-psicose (relative activity with D-fructose is 4.1% compared to L-ribulose, relative activity with D-psicose is 2.3% compared to L-ribulose) [Uechi 2013b]; D-psicose <=> D-fructose (relative activity with D-fructose is 4.1% compared to L-ribulose, relative activity with D-psicose is 2.3% compared to L-ribulose) [Uechi 2013b]; D-ribulose <=> D-xylulose (relative activity with D-ribulose is 20% compared to L-ribulose, relative activity with D-xylulose is 5.4% compared to L-ribulose) [Uechi 2013b]; D-tagatose <=> D-sorbose (relative activity with D-tagatose is 24% compared to L-ribulose, relative activity with D-sorbose is 6% compared to L-ribulose) [Uechi 2013b]; L-ribulose <=> L-xylulose [Uechi 2013b]; L-xylulose <=> L-ribulose [Uechi 2013b]
KM in Mesorhizobium loti: 58 mM for D-psicose (pH 8.0, 60°C) [Uechi 2013b]; 140 mM for D-tagatose (pH 8.0, 60°C) [Uechi 2013b]; 230 mM for L-xylulose (pH 8.0, 60°C) [Uechi 2013b]; 291 mM for L-ribulose (pH 8.0, 60°C) [Uechi 2013b]
kcat in Mesorhizobium loti: 0.0057 s-1 for D-psicose (pH 8.0, 60°C) [Uechi 2013b]; 0.057 s-1 for D-tagatose (pH 8.0, 60°C) [Uechi 2013b]; 0.14 s-1 for L-xylulose (pH 8.0, 60°C) [Uechi 2013b]; 0.22 s-1 for L-ribulose (pH 8.0, 60°C) [Uechi 2013b]
kcat/KM in Mesorhizobium loti: 0.000098 mM-1 s-1 for D-psicose (pH 8.0, 60°C) [Uechi 2013b]; 0.00041 mM-1 s-1 for D-tagatose (pH 8.0, 60°C) [Uechi 2013b]; 0.00061 mM-1 s-1 for L-xylulose (pH 8.0, 60°C) [Uechi 2013b]; 0.00076 mM-1 s-1 for L-ribulose (pH 8.0, 60°C) [Uechi 2013b]
Variants in Mesorhizobium loti: Y39A (the Vmax value of the mutant is about one-half of the Vmax value of the wild-type enzyme. The Km values for L-ribulose of the mutant and wild-type enzymes did not differ greatly) [Uechi 2013a]
pH optimum in Mesorhizobium loti: 8 (sodium phosphate buffer) [Uechi 2013b]
Temperature optimum in Mesorhizobium loti: 70 °C [Uechi 2013b]
Crystal structure in Mesorhizobium loti: concentrated by ultrafiltration, sitting-drop vapour-diffusion method at 20°C [Uechi 2013a]
Cloning in Mesorhizobium loti: expression in Escherchia coli [Uechi 2013a]
Application in Mesorhizobium loti: synthesis (rare sugar production) [Uechi 2013b]
Names used in Mesorhizobium loti: ketose 3-epimerase [Uechi 2013a, Uechi 2013b]; L-RE [Uechi 2013a, Uechi 2013b]; L-ribulose 3-epimerase [Uechi 2013a, Uechi 2013b]

Protein in Pseudomonas sp.: studied in [Itoh 1994]
Substrates and products in Pseudomonas sp.: D-psicose <=> D-fructose (epimerization of D-psicose at 60% compared to the activity with D-tagatose, epimerization of D-fructose at 20% compared to the activity with D-tagatose) [Itoh 1994]; D-ribulose <=> D-xylulose (epimerization of D-ribulose at 90% compared to the activity with D-tagatose, epimerization of D-xylulose at 40% compared to the activity with D-tagatose) [Itoh 1994]; D-tagatose <=> D-sorbose (epimerization of D-sorbose at 20% compared to the activity with D-tagatose) [Itoh 1994]; L-ribulose <=> L-xylulose (epimerization of L-ribulose at 70% compared to the activity with D-tagatose, epimerization of L-xylulose at 20% compared to the activity with D-tagatose) [Itoh 1994]; no activity with D-fructose 6-phosphate and D-ribulose 5-phosphate [Itoh 1994]
Inhibitors (-) in Pseudomonas sp.: Ag+ (1 mM, about 90% inhibition) [Itoh 1994]; Cu2+ (1 mM, about 60% inhibition) [Itoh 1994]; Hg2+ (1 mM, about 90% inhibition) [Itoh 1994]; p-chloromercuribenzoate (1 mM, about 90% inhibition) [Itoh 1994]; Zn2+ (1 mM, about 60% inhibition) [Itoh 1994]
KM in Pseudomonas sp.: 55 mM for D-tagatose (pH 7.5, 30°C) [Itoh 1994]
Specific activity in Pseudomonas sp.: 30 µmol/min/mg (pH 7.5, 30°C, substrate: D-tagatose) [Itoh 1994]
Source tissue in Pseudomonas sp.: culture condition:D-glucose-grown cell (cells grown on a medium containing 1% D-glucose and 0.05% D-tagatose) [Itoh 1994]; culture condition:D-tagatose-grown cell (cells grown on a medium containing 1% D-glucose and 0.05% D-tagatose) [Itoh 1994]
Subunits in Pseudomonas sp.: dimer (2 * 33000, SDS-PAGE) [Itoh 1994]
Molecular weight in Pseudomonas sp.: 33000 Da (2 * 33000, SDS-PAGE) [Itoh 1994]; 68000 Da (gel filtration) [Itoh 1994]
pH optimum in Pseudomonas sp.: 7-9 (30°C) [Itoh 1994]
Temperature optimum in Pseudomonas sp.: 60 °C [Itoh 1994]
pI in Pseudomonas sp.: 4.6 (isoelectric focusing) [Itoh 1994]
pH stability in Pseudomonas sp.: 7-11 (30°C, 1 h, stable) [Itoh 1994]
Thermal stability in Pseudomonas sp.: 60 °C (10 min, stable) [Itoh 1994]

Protein in Methanocaldococcus jannaschii: MJ1311 (Q58707) [Uechi 2014]
Metals and ions in Methanocaldococcus jannaschii: Mn2+ (four Mn2+ ions per enzyme homodimer, structure modeling, overview) [Uechi 2014]
Function in Methanocaldococcus jannaschii: evolution (the enzyme belongs to the D-tagatose 3-epimerase (D-TE) family enzymes. The overall fold of the subunit proves to be similar to those of the D-tagatose 3-epimerase from Pseudomonas cichorii and the D-psicose 3-epimerases from Agrobacterium tumefaciens and Clostridium cellulolyticum. But the situation at the subunit-subunit interface differs substantially from that in D-tagatose 3-epimerase family enzymes. In MJ1311p, Glu125, Leu126 and Trp127 from one subunit are located over the metal-ion-binding site of the other subunit and contribute to the active site, narrowing the substrate-binding cleft. Moreover, the nine residues comprising a trinuclear zinc centre in endonuclease IV are strictly conserved in MJ1311p, although a distinct groove involved in DNA binding is not present. The active-site architecture of MJ1311p is quite unique and is substantially different from those of D-tagatose 3-epimerase family enzymes and endonuclease IV) [Uechi 2014]
Subunits in Methanocaldococcus jannaschii: homodimer (2 x 30000, recombinant enzyme, SDS-PAGE) [Uechi 2014]; the asymmetric unit contained two homologous subunits, and the dimer is generated by twofold symmetry. In MJ1311p, Glu125, Leu126 and Trp127 from one subunit are located over the metal-ion-binding site of the other subunit and contribute to the active site, narrowing the substrate-binding cleft. Three-dimensional structural analysis of MJ1311p, overview. The enzyme MJ1311p monomer is folded into an (alpha/beta)8 barrel carrying four additional helical segments, alpha1', alpha2', alpha4', and alpha6', which are inserted before alpha1, alpha2, alpha4, and alpha6, respectively. The quaternary-structural arrangement of MJ1311p is notably different from those of D-TE family enzymes [Uechi 2014]
Molecular weight in Methanocaldococcus jannaschii: 60000 Da (recombinant enzyme, gel filtration) [Uechi 2014]
Crystal structure in Methanocaldococcus jannaschii: purified enzyme, sitting drop vapour diffusion method, mixing of 0.001 ml of 10.3 mg/ml protein in 10 mM potassium phosphate, pH 7.0, with 0.001 ml of reservoir solution composed of 0.2 M ammonium acetate, 30% isopropanol, 0.1 M Tris-HCl, pH 7.5, and equilibration against 0.1 ml reservoir solution, 3-7 days, 20°C, X-ray diffraction structure determination and analysis at 2.64 A resolution, heavy metal labeleing, single isomorphous replacement with anomalous scattering, and structure molecular modeling [Uechi 2014]
Cloning in Methanocaldococcus jannaschii: gene MJ1311, recombinant expression in Escherichia coli in inclusion bodies [Uechi 2014]
Purification in Methanocaldococcus jannaschii: recombinant solublized and refolded enzyme expressed in Escherichia coli by dialysis and gel filtration [Uechi 2014]
Renaturation in Methanocaldococcus jannaschii: recombinant enzyme from Escherichia coli inclusion bodies by treatment with 20 ml 10 mM Tris-HCl buffer, pH 7.5, containing 1.0 mM EDTA, 4% Triton X-100, incubation at room temperature for 30 min, twice. Then the inclusion bodies are treated with denaturant solution containing 50 mM Tris-HCl buffer, pH 7.5, containing 6 M guanidine-HCl, 0.2 M NaCl, 1 mM EDTA overnight at 4°C. The solubilized enzyme (100 mg protein in 100 ml solution) is gently dropped into 1 l of refolding buffer containing 0.1 M Tris-HCl, pH 7.5, 1 mM MnCl2, and 0.4 M L-arginine, and incubated for 16 h at 4°C, followed by ultrafiltration [Uechi 2014]
Names used in Methanocaldococcus jannaschii: MJ1311 [Uechi 2014]; MJ1311p [Uechi 2014]

Protein in Escherichia coli: A0A037YIF5 [He 2015]
Natural substrates and products in Escherichia coli: D-fructose <=> D-psicose [He 2015]; D-tagatose <=> D-sorbose [He 2015]
Function in Escherichia coli: evolution (analysis of molecular clusters of DTE gene sequences, phylogenetic analysis, overview) [He 2015]
Subunits in Escherichia coli: x * 29800, recombinant His-tagged enzyme, SDS-PAGE [He 2015]
Cloning in Escherichia coli: gene ycjR, DNA and amino acid sequence determination and analysis, sequence comparisons, phylogenetic analysis, recombinant expression of His-tagged enzyme in Escherichia coli strain BL21(DE3) [He 2015]
Purification in Escherichia coli: recombinant His-tagged enzyme from Escherichia coli strain BL21(DE3) by nickel affinity chromatography, gel filtration, and ultrafiltration [He 2015]
Application in Escherichia coli: synthesis (D-tagatose 3-epimerase is a useful enzyme for the production of expensive, rare sugars, e.g. D-sorbose and D-psicose, from inexpensive sugars, e.g. D-tagatose and D-fructose) [He 2015]
Names used in Escherichia coli: DTE [He 2015]; ycjR [He 2015]

Protein in Pseudomonas sp. ST-24: studied in [Itoh 1994]
Substrates and products in Pseudomonas sp. ST-24: D-psicose <=> D-fructose (epimerization of D-psicose at 60% compared to the activity with D-tagatose, epimerization of D-fructose at 20% compared to the activity with D-tagatose) [Itoh 1994]; D-ribulose <=> D-xylulose (epimerization of D-ribulose at 90% compared to the activity with D-tagatose, epimerization of D-xylulose at 40% compared to the activity with D-tagatose) [Itoh 1994]; D-tagatose <=> D-sorbose (epimerization of D-sorbose at 20% compared to the activity with D-tagatose) [Itoh 1994]; L-ribulose <=> L-xylulose (epimerization of L-ribulose at 70% compared to the activity with D-tagatose, epimerization of L-xylulose at 20% compared to the activity with D-tagatose) [Itoh 1994]; no activity with D-fructose 6-phosphate and D-ribulose 5-phosphate [Itoh 1994]

Protein in Cereibacter sphaeroides ATCC 17023 / 2.4.1 / NCIB 8253 / DSM 158: RSP_3671 (Q3IW04) [Qi 2017]
Natural substrates and products in Cereibacter sphaeroides ATCC 17023 / 2.4.1 / NCIB 8253 / DSM 158: D-fructose <=> D-psicose [Qi 2017]
Substrates and products in Cereibacter sphaeroides ATCC 17023 / 2.4.1 / NCIB 8253 / DSM 158: D-fructose <=> D-psicose (best substrate for the recombinant wild-type enzyme) [Qi 2017]; D-psicose <=> D-fructose [Qi 2017]; D-sorbose <=> D-tagatose [Qi 2017]; RsDTE wild-type shows lower Michaelis-Menten constant (Km), lower turnover number (kcat), but higher catalytic efficiency (kcat/Km) values for D-fructose than for D-psicose. The kcat/Km for D-fructose is 5.5fold higher than for D-psicose, indicating that enzyme RsDTE highly catalyzes D-fructose, although it is a D-tagatose 3-epimerase [Qi 2017]

Protein in Escherichia coli JM109: A0A037YIF5 [He 2015]
Natural substrates and products in Escherichia coli JM109: D-fructose <=> D-psicose [He 2015]; D-tagatose <=> D-sorbose [He 2015]

Protein in Methanocaldococcus jannaschii ATCC 43067 / 43067D / DSM 2661 / JAL-1 / JCM 10045 / NBRC 100440: MJ1311 (Q58707) [Uechi 2014]

References:
[Uechi 2013a] Uechi, K.; Sakuraba, H.; Yoshihara, A.; Morimoto, K.; Takata, G. Structural insight into L-ribulose 3-epimerase from Mesorhizobium loti (2013), Acta Crystallogr. Sect. D, 69, 2330-2339.
[Yoshida 2007a] Yoshida, H.; Yamada, M.; Nishitani, T.; Takada, G.; Izumori, K.; Kamitori, S. Purification, crystallization and preliminary X-ray diffraction studies of D-tagatose 3-epimerase from Pseudomonas cichorii (2007), Acta Crystallogr. Sect. F, 63, 123-125.
[Itoh 1994] Itoh, H.; Okaya, H.; Khan, A. R.; Tajima, S.; Hayakawa, S.; Izumori, K. Purification and characterization of D-tagatose 3-epimerase from Pseudomonas sp. ST-24 (1994), Biosci. Biotechnol. Biochem., 58, 2168-2171.
[Uechi 2013b] Uechi, K.; Takata, G.; Fukai, Y.; Yoshihara, A.; Morimoto, K. Gene cloning and characterization of L-ribulose 3-epimerase from Mesorhizobium loti and its application to rare sugar production (2013), Biosci. Biotechnol. Biochem., 77, 511-515.
[Zhang 2009] Zhang, L.; Mu, W.; Jiang, B.; Zhang, T. Characterization of D-tagatose-3-epimerase from Rhodobacter sphaeroides that converts D-fructose into D-psicose (2009), Biotechnol. Lett., 31, 857-862.
[Yoshida 2007b] Yoshida, H.; Yamada, M.; Nishitani, T.; Takada, G.; Izumori, K.; Kamitori, S. Crystal structures of D-tagatose 3-epimerase from Pseudomonas cichorii and its complexes with D-tagatose and D-fructose (2007), J. Mol. Biol., 374, 443-453.
[Uechi 2014] Uechi, K.; Takata, G.; Yoneda, K.; Ohshima, T.; Sakuraba, H. Structure of D-tagatose 3-epimerase-like protein from Methanocaldococcus jannaschii (2014), Acta Crystallogr. Sect. F, 70, 890-895 .
[Yoshida 2016] Yoshida, H.; Yoshihara, A.; Ishii, T.; Izumori, K.; Kamitori, S. X-ray structures of the Pseudomonas cichorii D-tagatose 3-epimerase mutant form C66S recognizing deoxy sugars as substrates (2016), Appl. Microbiol. Biotechnol., 100, 10403-10415 .
[Qi 2017] Qi, Z.; Zhu, Z.; Wang, J.W.; Li, S.; Guo, Q.; Xu, P.; Lu, F.; Qin, H.M. Biochemical analysis and the preliminary crystallographic characterization of D-tagatose 3-epimerase from Rhodobacter sphaeroides (2017), Microb. Cell Fact., 16, 193 .
[He 2015] He, X.; Zhou, X.; Yang, Z.; Xu, L.; Yu, Y.; Jia, L.; Li, G. Cloning, expression and purification of D-tagatose 3-epimerase gene from Escherichia coli JM109 (2015), Protein Expr. Purif., 114, 77-81 .